# Guanidinoethyl methyl phosphate
KEGG compound C04071

## Properties
Formula: C4H12N3O4P
Exact mass: 197.0565
Mol weight: 197.13

## Reactions
ATP + Guanidinoethyl methyl phosphate <=> ADP + N'-Phosphoguanidinoethyl methyl phosphate (R04388, EC 2.7.3.7)

## Cross-references
PubChem: 6766
ChEBI: 17175
J-GLOBAL: J927.468E
